Reaction: NADH + H+ + O2 + Estradiol-17beta <-> NAD+ + H2O + 2-Hydroxyestradiol-17beta (SABIO-RK)